LAMP1 (lysosomal-associated membrane protein 1)
Signalling relations curated in SPIKE. Organism: Homo sapiens.

Interacts with: Lysosome [PMID 16973206]; GBA1 [PMID 20148966]; AP1M1 (IP) [PMID 16189514]; AP2M1 (IP) [PMID 16713569]; NCSTN [PMID 18201567]; SUMF1 [PMID 17446859]